3,3',4',5,7,8-Hexahydroxyflavone (cpd02539) in ModelSEED biochemistry

formula C15H10O8, charge 0, mass 316.0; SMILES O=c1c(O)c(-c2ccc(O)c(O)c2)oc2c(O)c(O)cc(O)c12; InChIKey YRRAGUMVDQQZIY-UHFFFAOYSA-N

Synonyms: 2-(3,4-dihydroxyphenyl)-3,5,7,8-tetrahydroxy-chromen-4-one; 2-(3,4-dihydroxyphenyl)-3,5,8-trihydroxy-4-oxo-4H-chromen-7-olate; 3,5,7,8,3',4'-hexahydroxyflavone; 8-hydroxy-quercetin; 8-hydroxyquercetin; Gossypetin; gossypetin

KEGG C04109; MetaCyc 334578-HEXAHYDROXYFLAVONE; ChEBI 77862

Formed in:
- NADPH + O2 + H+ + Quercetin => H2O + NADP + 3,3',4',5,7,8-Hexahydroxyflavone (rxn41496)
Consumed in:
- S-Adenosyl-L-methionine + 3,3',4',5,7,8-Hexahydroxyflavone <=> S-Adenosyl-homocysteine + 2 H+ + 3,3',4',5,7-Pentahydroxy-8-methoxyflavone (rxn03049, EC 2.1.1.88)
- UDP-glucose + 3,3',4',5,7,8-Hexahydroxyflavone => UDP + 2 H+ + gossypetin 7-O-glucopyranoside (rxn43570)